Pathway figure: Reprogramming of the glycolytic pathway in cancer cells
Paper: Metabolic reprogramming in cancer cells: glycolysis, glutaminolysis, and Bcl-2 proteins as novel therapeutic targets for cancer. Chunxia Li, et al. World J Surg Oncol. 2016;14:15. PMC4721116, F1

Caption: Reprogramming of the glycolytic pathway in cancer cells. Cancer cells rely on increased glycolytic flux, increasing glucose uptake, and producing large amounts of lactate. The expression of the PKM2 isoform allows for flexibility in that the dimeric form will exhibit decreased activity, promoting accumulation of glycolytic intermediates that can be shunted into the pentose phosphate pathway and nucleotide synthesis. Decreased oxidative phosphorylation in normal cells would lead to decreased energy charge and increased AMP, activating AMPK. Cancer cells often harbor mutations in the upstream AMPK kinase LKB1, without whose phosphorylation activity, AMPK cannot be activated and therefore cannot inhibit anabolic pathways such as nucleotide synthesis
